Events in order:
1. Molecular initiating event: protein-coupled estrogen receptor 1 (GPER) activation [molecular level]
2. Key event: Increased, Intracellular Calcium overload [cellular level]
3. Key event: Decreased, ERαβ heterodimers [molecular level]
4. Key event: Increase, Oxidative Stress [molecular level]
5. Key event: Apoptosis [cellular level]
6. Key event: Aberrant, synaptic formation and plasticity [organ level]
7. Key event: Disruption, neurotransmitter release [molecular level]
8. Key event: Neuroinflammation [tissue level]
9. Adverse outcome: Impairment, Learning and memory [individual level]

Causal links:
- protein-coupled estrogen receptor 1 (GPER) activation -> Increased, Intracellular Calcium overload (adjacent, evidence high)
- protein-coupled estrogen receptor 1 (GPER) activation -> Decreased, ERαβ heterodimers (adjacent, evidence moderate)
- Increased, Intracellular Calcium overload -> Increase, Oxidative Stress (adjacent, evidence moderate)
- Decreased, ERαβ heterodimers -> Apoptosis (adjacent, evidence moderate)
- Increased, Intracellular Calcium overload -> Disruption, neurotransmitter release (adjacent, evidence moderate)
- Increase, Oxidative Stress -> Apoptosis (adjacent, evidence high)
- Increase, Oxidative Stress -> Neuroinflammation (adjacent, evidence high)
- Apoptosis -> Aberrant, synaptic formation and plasticity (adjacent, evidence moderate)
- Apoptosis -> Disruption, neurotransmitter release (adjacent, evidence moderate)
- Apoptosis -> Neuroinflammation (adjacent, evidence moderate)
- Aberrant, synaptic formation and plasticity -> Impairment, Learning and memory (adjacent, evidence high)
- Disruption, neurotransmitter release -> Impairment, Learning and memory (adjacent, evidence moderate)
- Neuroinflammation -> Impairment, Learning and memory (adjacent, evidence high)

Prototypical stressors: Bisphenol A (CAS 80-05-7)

Taxa (evidence): human (low), mouse (high)
Life stages: Nursing Child (moderate)
Sex: Mixed (moderate)

Name: Binding and activation of GPER leading to learning and memory impairments
Adverse outcome pathway 535, AOP-Wiki

Abstract:
该AOP描述了BPA与膜受体GPER结合与GPER激活之间的关系，导致学习和记忆障碍。
作为一种跨膜蛋白，G蛋白偶联雌激素受体（GPER）被认为是雌激素在全身快速非基因组信号传导事件的主要介导者，这些事件在包括神经细胞在内的多种组织类型中表达。由于其在细胞膜上的丰度和表达量高，它更容易被内源性或外源性雌激素激活。双酚A（BPA）作为常见的内分泌干扰物，进入体内时可产生类似雌激素的作用。BPA对GPER的结合和激活可以作为分子起始事件（MIE）。GPER激活后，它促进细胞内Ca2+浓度作为关键事件1（KE1）的增加，减少ERαβ的异聚化，导致细胞凋亡/焦凋亡，并诱导细胞氧化应激。这进而影响神经元形态发生和神经递质稳态。因此，这些变化会引发神经系统的炎症反应，最终导致学习和记忆能力（AO）下降等不良后果。
我们已识别出沿该不良结局路径的多个关键事件，并确认了这些关键事件之间的联系。基于此，我们开发了AOP以描述GPER的结合和激活，这会导致学习和记忆能力下降。

Background:
BPA是塑料中常见添加剂，常在人体体液中检测到，包括血液、尿液和母乳。BPA可能通过影响芳香烃受体（AhR）或雌激素受体（ERs）在体内诱发芳香化合物的代谢和内分泌疾病（Shi 等，2024），表现出生殖毒性、代谢综合征和神经毒性。大量流行病学研究和毒理学研究表明，BPA可以穿越血脑屏障，低剂量的BPA暴露与多种神经退行性疾病和神经心理障碍相关（Hyun等，2022）。因此，有必要根据AOP框架评估BPA的健康风险。

Regulatory relevance (Impairment, Learning and memory):
A prime example of impairments in learning and memory as the adverse outcome for regulatory action is developmental lead exposure and IQ function in children (Bellinger, 2012). Most methods are well established in the published literature and many have been engaged to evaluate the effects of developmental thyroid disruption. The US EPA and OECD Developmental Neurotoxicity (DNT) Guidelines (OCSPP 870.6300 or OECD TG 426) as well as OECD TG 443 (OECD, 2018) both require testing of learning and memory (USEPA, 1998; OECD, 2007) advising to use the following tests passive avoidance, delayed-matching-to-position for the adult rat and for the infant rat, olfactory conditioning, Morris water maze, Biel or Cincinnati maze, radial arm maze, T-maze, and acquisition and retention of schedule-controlled behavior. These DNT Guidelines have been deemed valid to identify developmental neurotoxicity and adverse neurodevelopmental outcomes (Makris et al., 2009).
Also, in the frame of the OECD GD 43 (2008) on reproductive toxicity, learning and memory testing may have potential to be applied in the context of developmental neurotoxicity studies. However, many of the learning and memory tasks used in guideline studies may not readily detect subtle impairments in cognitive function associated with modest degrees of developmental thyroid disruption (Gilbert et al., 2012).

Overall assessment:
此前关于内分泌干扰物的研究，如双酚A（BPA），主要集中在雌激素受体α（ERα）和β（ERβ）上，而该不良结局通路（AOP）则关注BPA激活G蛋白雌激素受体（GPER），对此有大量证据支持。然而，低剂量BPA对神经发育的影响仍不确定。当BPA在环境中以低剂量存在时，首先结合并激活细胞膜上的跨膜蛋白受体GPER，介导快速的细胞调控，这可能是BPA即使在低剂量下仍可能对细胞造成毒性影响的原因。然而，还需要更多关于敲入、敲除和抑制剂的研究，以探讨剂量与毒性效应之间的相关性。
该AOP由GPER激活启动。BPA可以直接激活GPER，导致细胞内游离Ca2+浓度增加（L. Wang 等，2023），同时减少雌激素受体α和β的二聚化（Babiloni-Chust等，2022）。实验支持可从多种模型中获得，包括实验动物、小鼠和细胞系，其中敲入、敲除、拮抗和激活等证据可以证实MIE与KER 之间的联系。

Domain of applicability:
在胰岛细胞中，研究发现低剂量BPA可结合并激活GPER，抑制雌激素受体α和β的二聚/异二聚化，进而导致程序性细胞死亡（Babiloni-Chust等，2022）。同样的结果也在神经母细胞瘤细胞和原发海马神经元中观察到（Meng等，2023;C. C. Wang等，2022）。
在大鼠模型中，观察到暴露BPA会导致小鼠空间学习和记忆能力下降，且雄性大鼠的影响更为明显（Zhang 等，2019）。使用GPER抑制剂可以有效缓解此病（Meng等，2023）。
同时，结合流行病学调查和实验研究结果，怀孕和婴儿期是人体神经系统发育的最关键窗口期，且对污染物暴露相对敏感，尤其是在神经系统发育方面（Braun，2017;Shin 等，2024）。BPA对行为有显著影响，这一点在学龄男孩中已被观察到（Rodríguez-Carrillo 等，2019）。还有证据表明，产前暴露于BPA及其类似物可能影响儿童的神经发育，男孩相关性更高（Jiang等，2020）。

Essentiality of the key events:
MIE：蛋白偶联雌激素受体1（GPER）激活：雌激素（如17β-雌二醇）结合GPER上的特定结合位点，激活GPER，GPER与细胞内G蛋白，特别是Gα亚基相互作用。这种相互作用会产生第二信使，并触发一系列细胞反应。
KE1：细胞内钙含量增加：储存在内质网中的钙离子接收来自上方的信号，释放Ca2+进入细胞质，调控细胞凋亡和代谢调控等多种细胞功能。
KE2：减少的ERα/β异源体：ERα和ERβ的二聚体在细胞中扮演多种关键角色，包括细胞周期的转录调控、细胞分化和细胞代谢。此外，ERα和ERβ二聚体还与其他细胞信号通路相互作用。ERα和ERβ的二聚体形式还通过影响细胞凋亡相关基因的表达或调控抗凋亡因子的活性，从而维持细胞存活能力，从而与细胞存活和凋亡过程相关。在神经系统中，ERβ的激活被认为能保护神经元免受氧化应激和炎症损伤，这可能涉及ERβ二聚体的调控机制。
KE3：氧化应激：氧化应激是指细胞或生物体内氧化还原（氧化还原）平衡被破坏，导致氧化分子（如氧自由基）产生，超过抗氧化防御系统的清除能力。
KE4：细胞凋亡增多，凋亡是一个高度有组织和受控的细胞死亡过程，受内在和外在信号调控，允许有序地消灭不必要的或受损细胞而不引发炎症反应。这一过程在生物体发育、免疫调节和组织稳态中起着关键作用。凋亡细胞表现出典型的形态变化，包括膜剥蚀、细胞萎缩、染色质缩合和核分裂。最终，细胞被降解成称为凋亡体的小片段，随后被邻近的巨噬细胞或其他吞噬细胞吞噬并降解。
KE5：异常、突触形成与可塑性：突触形成和可塑性异常涉及神经系统内突触的结构和功能变化，影响神经元间信息的传递和处理。突触形成异常可能指突触形态的不规则变化，如突触数量、形状或大小异常。例如，突触形成过多或稀疏会影响神经网络的正常连接性和功能。
突触可塑性是神经系统中的关键特征，使神经连接的强度和效率能够调节。异常可塑性可能表现为突触前和突触后神经元之间信号传递调控不当，导致神经网络功能受损或破坏。
KE6：神经递质的紊乱，神经递质释放：神经递质释放功能障碍涉及神经元在突触之间传递信息的过程中出现异常，包括神经递质的释放、传递和接收。
KE7：神经炎症：神经炎症是发生在中枢神经系统的一种免疫反应，涉及神经细胞（如神经元）和免疫细胞（如小胶质细胞）的激活，导致局部炎症。在神经炎症期间，炎症介质会释放，如IL-1β、TNF-α和活性氧，这些物质会进一步放大炎症反应并加重炎症。

Weight of evidence:
KE的必要性 | 定义性问题 | 高（强） | 中等 | 低（弱）
| 如果上游的动能被阻断，下游的KE和/或AO会被阻止吗？ | 来自专门设计的实验研究的直接证据，表明至少有一种重要的KE是必需的 | 间接证据表明，预期调制因子的足够修饰会削弱或增强动能 | 没有或有相反的实验证据证明任何KE的必要性。
KE1 细胞内钙含量升高 | 高 | 细胞外信号分子结合GPER，激活G蛋白，进而激活磷脂酶C，催化PIP2水解，生成第二信使IP3和DAG。IP3在细胞内扩散，结合并打开内质网膜上的Ca2+通道，导致细胞内游离Ca2+浓度增加。
KE2 ERαβ异二聚体减少 | 高 | BPA和G1诱导的GPER激活干扰ERα和ERβ之间的串扰。
KE3 氧化应激 | 高 | 细胞内游离钙离子浓度升高会导致内质网应激，而线粒体钙过载则可能增加ROS的产生。
KE4 加重，凋亡 | 高 | 细胞内活性氧（ROS）的生成与清除平衡被打破，导致氧化剂水平升高。ROS会触发线粒体释放细胞色素c并激活半胱天冬酶-3，导致细胞凋亡。
KE5 异常、突触形成与可塑性 | 中等 | 神经元凋亡可能影响突触的数量和功能，从而影响突触中神经递质的释放和传递。凋亡可能导致突触丧失或重塑，可能改变特定突触处神经递质释放的效率。
KE6 破坏，神经递质释放 | 中等 | 神经元凋亡会影响突触的数量和功能，从而影响突触间神经递质的释放和传递。凋亡导致突触丧失或重塑，可能降低或增加特定突触神经递质释放的效率。
KE7 神经炎症 | 高 | 氧化应激引起的炎症反应可通过激活如NF-κB通路和释放促炎细胞因子如TNF-α和IL-6，导致神经元细胞损伤和炎症。凋亡还可以通过释放炎症介质并激活炎症信号通路，间接促进神经炎症的发生和进展。
AO 障碍、学习与记忆 | 高 | 神经炎症引起的生物体学习和记忆能力障碍通常与神经系统的结构和功能异常相关，直接影响与学习和记忆相关的神经回路和信号传递通路。

Known modulating factors:
调制因子 （MF） | 影响或结果 | 涉及的 KER
| |

References:
巴比洛尼-楚斯特，I.，桑托斯，R.S.，梅迪纳-加利，R.M.，佩雷斯-塞尔纳，A.A.，恩西纳尔，J.A.，马丁内斯-皮纳，J.，......纳达尔，A.（2022）。双酚A激活G蛋白偶联雌激素受体，破坏胰腺β细胞中雌激素受体ERα和ERβ所提供的细胞凋亡保护。环境国际，164。doi：ARTN 107250 10.1016/j.envint.2022.107250
布劳恩，J. M.（2017）。早期暴露于EDCs：在儿童肥胖和神经发育中的作用。《自然评论内分泌学》，13（3），161-173。doi：10.1038/nrendo.2016.186
玄S. A.、高M. Y.、张S.、李B. S.、罗J.、金K. K.等卡，M.（2022）。双酚A通过RGS4介导的大脑皮层BDNF信号调控，从而损害突触形成和功能。疾病模型与机制，15（7）。doi：ARTN dmm049177 10.1242/dmm.049177
江永启、李志斐、徐志康、周永启、赵浩志、李永荣......夏，W.（2020）。产前暴露于双酚A及其替代品，以及2岁时儿童神经发育。《危险物质杂志》，388页。doi：ARTN 121774 10.1016/j.jhazmat.2019.121774
孟隆隆、桂志浩、欧阳志明、吴永志、庄永荣、庞启浩、范荣荣（2023）。低剂量双酚暴露于性特异性中诱导幼年大鼠的神经发育毒性，并抑制EGCG。《危险物质杂志》，459页。doi：ARTN 132074 10.1016/j.jhazmat.2023.132074
罗德里格斯-卡里略，A.，穆斯蒂耶莱斯，V.，佩雷斯-洛巴托，R.，莫利纳-莫利纳，J. M.，雷纳-佩雷斯，I.，韦拉-索里亚，F.，......费尔南德斯，M. F.（2019）。双酚A与学龄男孩的认知功能：BPA主要与行为相关吗？神经毒理学，74,162-171。DOI：10.1016/J.Neuro.2019.06.006
石宇宇、胡伟大、李晓晓、葛永义、余晓洁、赵宇（2024）。双酚a通过激活芳基烃受体，下调GLUT4表达，加重多囊卵巢综合征。《细胞通信与信号传导》，22（1）。doi：ARTN 28 10.1186/s12964-023-01410-y
申志英、崔文、李弘世、郑弘明、李文文、权志志......申，J. Y.（2024）。孕期或婴儿早期抗生素暴露与儿童自闭症谱系障碍、智力障碍、语言障碍和癫痫风险的关联：基于人群的队列研究。《英国医学杂志》，385页。doi：ARTN e076885 10.1136/BMJ-2023-076885
王志康、王志明、黄志明、刘永嘉、刘志、匡浩熙......范，R. F.（2022）。NLRP3/Caspase-1/GSDMD依赖性皖아凋亡在BPA诱导人类神经母细胞瘤细胞凋亡中的参与。《生化药理学》，200页。doi：ARTN 115042 10.1016/j.bcp.2022.115042
王立、黄志明、李志志、庞启宏、王志志、范荣荣（2023）。体外及计算机实验室评估新兴双酚的GPER依赖性神经细胞毒性。《整体环境科学》，862页。doi：ARTN 160762 10.1016/j.scitotenv.2022.160762
张浩（H. B.）、匡（Kuang）、罗（Y. F.）、刘（Liu， S. H.）、孟（L. X.）、庞（Pang）和范（R. F.）（2019）。低剂量双酚A暴露会损害大鼠的学习和记忆能力，并改变神经形态和神经递质。《整体环境科学》，第697页。doi：ARTN 134036 10.1016/j.scitotenv.2019.134036